Pathway figure: A New Pathway for the Synthesis of Alpha-Ribazole-Phosphate in Listeria innocua
Paper: A New Pathway for the Synthesis of α-Ribazole-Phosphate in Listeria innocua. Michael J. Gray, et al. Mol Microbiol. ;77(6):1429-1438. PMC2948856, F6

Caption: Abbreviations: LinCblT, α-R transporter; LinCblS, α-R kinase; AdoCbl-P, adenosylcobalamin-phosphate. The right panel reflects the findings reported in , which indicate that, most likely, in L. innocua CblT does not transport DMB nor α-ribazole-P (α-RP) into the cell.
